Enzyme: 2,4-dihydroxy-1,4-benzoxazin-3-one-glucoside dioxygenase
EC 1.14.11.59
Class: Oxidoreductases > Acting on paired donors, with incorporation or reduction of molecular oxygen > With 2-oxoglutarate as one donor, and incorporation of one atom of oxygen into each donor
Systematic name: (2R)-4-hydroxy-3-oxo-3,4-dihydro-2H-1,4-benzoxazin-2-yl beta-D-glucopyranoside:oxygen oxidoreductase (7-hydroxylating)
Also called: BX6 (gene name); DIBOA-Glc dioxygenase

Reaction
- (2R)-4-hydroxy-3-oxo-3,4-dihydro-2H-1,4-benzoxazin-2-yl beta-D-glucopyranoside + 2-oxoglutarate + O2 = (2R)-4,7-dihydroxy-3-oxo-3,4-dihydro-2H-1,4-benzoxazin-2-yl beta-D-glucopyranoside + succinate + CO2 + H2O

Reactions in KEGG
- DIBOA-glucoside + 2-Oxoglutarate + Oxygen <=> TRIBOA-glucoside + Succinate + CO2 (R08972)

Substrates
- (2R)-4-hydroxy-3-oxo-3,4-dihydro-2H-1,4-benzoxazin-2-yl beta-D-glucopyranoside; 2-oxoglutarate; O2

Products
- (2R)-4,7-dihydroxy-3-oxo-3,4-dihydro-2H-1,4-benzoxazin-2-yl beta-D-glucopyranoside; succinate; CO2; H2O

Pathways
- Benzoxazinoid biosynthesis (map00402)
- Biosynthesis of various plant secondary metabolites (map00999)
- Metabolic pathways (map01100)
- Biosynthesis of secondary metabolites (map01110)

Comment
- The enzyme is involved in the biosynthesis of protective and allelophatic benzoxazinoids in some plants, most commonly from the family of Poaceae (grasses).

Orthologs
- 2,4-dihydroxy-1,4-benzoxazin-3-one-glucoside dioxygenase (BX6, K13229)

History
- EC 1.14.11.59 created 2012 as EC 1.14.20.2, transferred 2018 to EC 1.14.11.59

References
- Jonczyk R et al. Elucidation of the final reactions of DIMBOA-glucoside biosynthesis in maize: characterization of Bx6 and Bx7. Plant Physiol 146:1053-63 (2008) PMID:18192444
